Mitochondrial death includes apoptosis and necroptosis
Mitochondrial quality control mechanisms as molecular targets in cardiac ischemia–reperfusion injury. Jin Wang, et al. Acta Pharm Sin B. 2020 Oct;10(10):1866-1879. PMC7606115, F5

Mitochondrial death includes apoptosis and necroptosis. Apoptosis is regulated by outer mitochondrial membrane (OMM) permeabilization, mitochondrial membrane potential reduction, caspase-9 activation. Necroptosis is induced by the activation of RIPK3/MLKL pathway and the mPTP opening. Then, mitochondrial electron transport chain dysfunction and tricarboxylic acid cycle termination contribute to ATP exhaustion, cytoplasmic swelling, and membrane rupture.

Possible Homo sapiens genes, matched automatically to the figure's text: RIPK3, MLKL
